L-alanyl-L-histidine + H2O = L-histidine + L-alanine
Rhea reaction RHEA:37283

Left side:
- L-alanyl-L-histidine [Ala-His zwitterion]: CHEBI:74388; formula C9H14N4O3, charge 0; SMILES C[C@H]([NH3+])C(=O)N[C@@H](Cc1cnc[nH]1)C(=O)[O-]
- H2O [water]: CHEBI:15377; formula H2O, charge 0; SMILES O
Right side:
- L-histidine [L-histidine zwitterion]: CHEBI:57595; formula C6H9N3O2, charge 0; SMILES [NH3+][C@@H](Cc1c[nH]cn1)C(=O)[O-]
- L-alanine [L-alanine zwitterion]: CHEBI:57972; formula C3H7NO2, charge 0; SMILES C[C@H]([NH3+])C(=O)[O-]
Reaction SMILES (left to right): C[C@H]([NH3+])C(=O)N[C@@H](CC1=CN=CN1)C(=O)[O-].[H]O[H]>>[NH3+][C@@H](CC1=CNC=N1)C(=O)[O-].C[C@H]([NH3+])C(=O)[O-]
Status: approved, chemically balanced.
Cross-references: MetaCyc RXN0-6978

Enzymes curated in Swiss-Prot (1 proteins, 1 organisms):
- Homo sapiens (Human): CNDP1, Beta-Ala-His dipeptidase (Q96KN2; physiological direction left-to-right; experimental; PMID:12473676)

Literature: PMID:12473676
